RANBP3L (Homo sapiens): relations recorded in Comparative Toxicogenomics Database

RANBP3L is affected by 2,3,7,8-tetrachlorodibenzodioxine [PMID 21570461, 22298810, 26159488, 26377647]; Arsenic Trioxide [PMID 27829220]; S-(1,2-dichlorovinyl)-L-cysteine [PMID 35811015]; aflatoxin B1 [PMID 27153756]; benzo[a]pyrene [PMID 27901495, 30157460]; bisphenol A [PMID 31601247]; butanal [PMID 26079696]; endosulfan [PMID 26159488]; lipopolysaccharide [PMID 35811015]; perfluorononanoic acid [PMID 32588087]; perfluorooctane-1-sulfonic acid [PMID 32588087]; sodium arsenite [PMID 29301061]; zoledronic acid [PMID 24714768].